A KEGG ortholog group

## Functional classification
  KEGG Orthology (KO) > Not Included in Pathway or Brite > Unclassified: signaling and cellular processes > Signaling proteins

This ortholog is corticotropin-releasing factor-binding protein.
KEGG ortholog K25477
Symbol: CRHBP

## Genes in model organisms
  Homo sapiens (human): CRHBP
  Mus musculus (house mouse): Crhbp
  Drosophila melanogaster (fruit fly): CG15537
  Rattus norvegicus (rat): Crhbp
  Danio rerio (zebrafish): crhbp

## Cross-references
  GO: 0051424

## References
  Potter E et al. Cloning and characterization of the cDNAs for human and rat corticotropin releasing factor-binding proteins. Nature 349:423-6 (1991) PMID:1846945
